Caption: CMP-pseudaminic acid biosynthetic pathway. Steps covered in this method are boxed.
Paper: Chemoenzymatic Synthesis and Applications of Prokaryote-Specific UDP-Sugars. Cristina Y. Zamora, et al. Methods Enzymol. 2017;597:145-186. PMC6710627, F5
Pathway figure: CMP-pseudaminic acid biosynthetic pathway
